Endogenous signaling peptides at the interface of plant growth and stress responses
Peptide signaling at the intersection of growth, nutrient sensing, and stress responses. Patricia Zecua‐Ramirez, et al. Plant J. 2026 Feb 15;125(4). PMC12907539, F1

Endogenous signaling peptides at the interface of plant growth and stress responses. Endogenous peptides operate at the intersection of growth/developmental programs, nutrient sensing, stress responses and plant–microbe interactions.(a) Peptide pathways associated with growth, development and reproduction.(b) Peptide modules implicated in abiotic stress responses and nutrient homeostasis.(c) Peptide modules associated with plant immunity and biotic stress.(d) Peptide pathways associated with symbiosis in legume species. (a–c) If not indicated otherwise, peptide receptor modules were described in Arabidopsis. Many peptide families act across multiple contexts and may integrate diverse endogenous and environmental cues. Peptide families or representative members are depicted in blue; known perceiving receptors in red and additional key signaling components in green. Solid arrows denote positive regulation, headless arrows negative regulation. Dashed connections indicate potential crosstalk across pathways
